Calvin cycle in an organism that the file does not name
Subsystem of OptFlux repository model iAK692, a genome-scale metabolic model of an organism that the file does not name. It holds 3 reactions and 5 genes.

1. SP0548, EC 2.7.1.19
   D-ribulose-5-phosphate + ATP -> D-ribulose-1,5-bisphosphate + ADP + 2 H+  (cytosol)
   Genes: SPLC1_S501440

2. SP0549, EC 4.1.1.39
   D-ribulose-1,5-bisphosphate + CO2entry + H2O -> 2 3-phosphoglycerate + 2 H+  (cytosol)
   Genes: SPLC1_S240060 or SPLC1_S240080 or SPLC1_S081150

3. SP0550, EC 3.1.3.37
   H2O + D-sedoheptulose-1,7-bisphosphate -> phosphate + D-sedoheptulose-7-phosphate  (cytosol)
   Genes: SPLC1_S081020

Genes: SPLC1_S501440, SPLC1_S240060, SPLC1_S240080, SPLC1_S081150, SPLC1_S081020